liquiritigenin
Homo sapiens, Comparative Toxicogenomics Database, MeSH C083152

Liquiritigenin results in decreased activity of protein:
- CYP2C19, CYP2C9 (PMID 29753067)
- CYP19A1 (PMID 38403145)

Liquiritigenin results in increased activity of protein:
- ESR1 (PMID 28396216)
- ESR2 (PMID 25106122)

Liquiritigenin results in increased expression of mRNA:
- CXCL12 (PMID 28396216)

Interactions in context:
- liquiritigenin inhibits the reaction [Dexamethasone results in increased expression of TSC22D3 mRNA] (PMID 23183181)

Effects on cell and tissue processes:
- liquiritigenin results in increased positive regulation of cell population proliferation, in Mammary Glands, Human, Cell Line, Tumor (PMID 28396216)
- liquiritigenin results in increased positive regulation of intracellular estrogen receptor signaling pathway, in Mammary Glands, Human, Cell Line, Tumor (PMID 28396216)
- [liquiritigenin results in increased activity of ESR1 protein] promotes the reaction [NGF protein results in increased positive regulation of neuron projection development], in PC12 Cells (PMID 28396216)
